Organism: Arabidopsis thaliana
EC: 1.2.1.88

## Reactions catalysed
L-Glutamic γ-semialdehyde + NAD + Water => NADH + 2 Hydrogen Ion + L-Glutamic acid

## Function
Plays a role in the inhibition of programmed cell death by converting the toxic proline catabolism intermediate (s)-1-pyrroline-5-carboxylate (P5C) to glutamate.

Enzyme or complex: Delta-1-pyrroline-5-carboxylate dehydrogenase 12A1, mitochondrial (ALDH12A1, UniProt Q8VZC3)